Possible Homo sapiens genes, matched automatically to the figure's text: HMOX1, PCBD1, ARSA, DNAH5, DNAI1, DNAAF3

Caption: Schematic representation of the signaling pathway involving H2O2, HO-1, NO, cGMP, and amylase during drought-induced PCD of isolated aleurone layers in rice. Dashed line denotes the possible relationship between cGMP and amylase. T bars denote inhibition.
Paper: Exogenous Hydrogen Peroxide Contributes to Heme Oxygenase-1 Delaying Programmed Cell Death in Isolated Aleurone Layers of Rice Subjected to Drought Stress in a cGMP-Dependent Manner. Guanghui Wang, et al. Front Plant Sci. 2018;9:84. PMC5799830, F7
Pathway figure: Schematic representation of the signaling pathway involving H2O2, HO-1, NO, cGMP, and amylase during drought-induced PCD of isolated aleurone layers in rice
